# NihR regulon

Organism: Pediococcus pentosaceus ATCC 25745
Source: RegPrecise 3
Regulator type: Transcription factor
Regulation mode: activator
Size: 7 genes in 2 operons
Method: comparative genomics reconstruction; positions are relative to the first gene's start codon

Regulated operons:
- PF09861-PF00731-PF01969-LSA0788-LSA0790. Site: TGTAACAAATGTTATA at -95 (score 4.9). Genes: PF09861 (PEPE_1694): Conserved hypothetical protein, PF09861 family; PF00731 (PEPE_1693): Predicted enzyme, PF00731 family; PF01969 (PEPE_1692): Conserved hypothetical protein, PF01969 family; LSA0788 (PEPE_1691): Predicted glycerol uptake facilitator protein; LSA0790 (PEPE_1690): ATP-utilizing enzyme of the PP-loop superfamily.
- nihR-nixA. Site: TATAACATTTGTTACA at -91 (score 4.9). Genes: nihR (PEPE_1695): Predicted transcriptional regulator for nickel homeostasis, Crp family; nixA (PEPE_1696): High-affinity nickel permease.

Biological process: Nickel homeostasis
Regulator family: CRP
Regulator locus tag: PEPE_1695
Regulog: NihR - Lactobacillaceae
